tetrahydropteroate (cpd25533) in ModelSEED biochemistry

formula C14H15N6O3, charge -1, mass 316.0; SMILES Nc1nc2c(c(=O)[nH]1)N[C@@H](CNc1ccc(C(=O)[O-])cc1)CN2; InChIKey OXIZGFYJYJOABB-VIFPVBQESA-M

Synonyms: (6S)-5,6,7,8-tetrahydropteroate; 4-({[(6S)-2-amino-4-oxo-1,4,5,6,7,8-hexahydropteridin-6-yl]methyl}amino)benzoate

MetaCyc CPD-9020; ChEBI 85414

Formed in:
- Dihydropteroate + FADH2 => FAD + tetrahydropteroate (rxn57873)
Consumed in:
- NAD + tetrahydropteroate <=> NADH + H+ + Dihydropteroate (rxn52149)
- ATP + L-Glutamate + tetrahydropteroate <=> ADP + Phosphate + H+ + Tetrahydrofolate (rxn59525)